Pathway figure: Identification of Key Differentially Expressed MicroRNAs in Cancer Patients Through Pan-cancer Analysis
Paper: Identification of Key Differentially Expressed MicroRNAs in Cancer Patients Through Pan-cancer Analysis. Yu Hu, et al. Comput Biol Med. 2018 Dec 1;103:183-197. PMC6279243, Figure 5
Automatic matches of the figure's words to Homo sapiens gene names (unchecked): INPP5A, FGFR1, FGFR4, FRS2, IRS1, PTEN, GRB2, PIK3R1, AKT3, FOXO4, CCND2, NOS3

Caption: Blue arrows indicate the regulation among genes in the PI3-kinase pathway (arrows with vertical short line segments represent inhibition role of up-stream genes). Red arrows indicate regulation interaction between miRNAs and PI3-kinase pathway. Minus sign suggests inhibition, and plus sign promotion. Eight target genes of 16 miRNAs are involved in the PI3K pathway and regulation of PTEN gene across seven cancer types. Different miRNAs in different cancers could regulate the same molecular processes through targeting their components. These miRNAs still could function similarly across at least eight cancer types.
